One subsystem of Goffin2010_L_plantarum_Metabolism (BioModels MODEL1011090000), a genome-scale metabolic model of Lactiplantibacillus plantarum: 2 reactions and 2 genes.

1. asparagine synthetase, EC 6.3.1.1
   L Aspartate + ATP + Ammonium → AMP + L Asparagine + H + Diphosphate  (cytosol)
   Genes: lp_0957

2. L aspartase, EC 4.3.1.1
   L Aspartate → Fumarate + Ammonium  (cytosol)
   Genes: lp_2830

Subsystem: Alanine and aspartate metabolism